CDK5R1
Organism: Homo sapiens

Complexes listed under this subunit:
CDK5R1 x2 [PDB; PDB:7cng, PDB:6ldp]